HRH3
Organism: Homo sapiens
Protein name: Histamine H3 receptor

Ligands in cell-cell communication lists:
1. HDC (Histidine decarboxylase): listed by CellTalkDB, Cellinker (via LIANA), HPMR (via LIANA), LIANA consensus, LRdb, NicheNet v1, NicheNet v2, OmniPath ligrecextra, Pavlicev 2017, iTALK; stimulation; PMID 32196115, 1768863, 10444208, 35378699
2. Histamine: listed by MEBOCOST, MetaLinksDB; metabolite receptor; metabolite activation; metabolite binding; score 999; PMID 8960873
3. (-)-Morphine: listed by MetaLinksDB; metabolite binding; score 443
4. 2-Arachidonyl Glycerol ether: listed by MetaLinksDB; metabolite binding; score 205
5. AGT (Angiotensinogen): listed by NicheNet v1; predicted
6. ANXA1 (Annexin A1): listed by NicheNet v1; predicted
7. APLN (Apelin): listed by NicheNet v1; predicted
8. APP (Amyloid-beta precursor protein): listed by NicheNet v1; predicted
9. Acetaldehyde: listed by MetaLinksDB; metabolite binding; score 322
10. Acetylcholine: listed by MetaLinksDB; metabolite activation; score 942
11. Adenosine: listed by MetaLinksDB; metabolite binding; score 933
12. Alfentanil: listed by MetaLinksDB; metabolite binding; score 273
13. Amitriptyline: listed by MetaLinksDB; metabolite binding; score 353
14. Amoxapine: listed by MetaLinksDB; metabolite binding; score 214
15. Amphetamine: listed by MetaLinksDB; metabolite binding; score 275
16. Anandamide: listed by MetaLinksDB; metabolite binding; score 211
17. C3 (Complement C3): listed by NicheNet v1; predicted
18. C5 (Complement C5): listed by NicheNet v1; predicted
19. CCL19 (C-C motif chemokine 19): listed by NicheNet v1; predicted
20. CCL20 (C-C motif chemokine 20): listed by NicheNet v1; predicted
21. CCL21 (C-C motif chemokine 21): listed by NicheNet v1; predicted
22. CCL25 (C-C motif chemokine 25): listed by NicheNet v1; predicted
23. CCL27 (C-C motif chemokine 27): listed by NicheNet v1; predicted
24. CCL28 (C-C motif chemokine 28): listed by NicheNet v1; predicted
25. CCL5 (C-C motif chemokine 5): listed by NicheNet v1; predicted
26. CORT (Cortistatin): listed by NicheNet v1; predicted
27. CXCL10 (C-X-C motif chemokine 10): listed by NicheNet v1; predicted
28. CXCL11 (C-X-C motif chemokine 11): listed by NicheNet v1; predicted
29. CXCL12 (Stromal cell-derived factor 1): listed by NicheNet v1; predicted
30. CXCL13 (C-X-C motif chemokine 13): listed by NicheNet v1; predicted
31. CXCL16 (C-X-C motif chemokine 16): listed by NicheNet v1; predicted
32. CXCL2 (C-X-C motif chemokine 2): listed by NicheNet v1; predicted
33. CXCL3 (C-X-C motif chemokine 3): listed by NicheNet v1; predicted
34. CXCL5 (C-X-C motif chemokine 5): listed by NicheNet v1; predicted
35. CXCL6 (C-X-C motif chemokine 6): listed by NicheNet v1; predicted
36. CXCL9 (C-X-C motif chemokine 9): listed by NicheNet v1; predicted
37. Carvedilol: listed by MetaLinksDB; metabolite binding; score 274
38. Chlorpromazine: listed by MetaLinksDB; metabolite binding; score 336
39. Ciprofloxacin: listed by MetaLinksDB; metabolite binding; score 674
40. Clenbuterol: listed by MetaLinksDB; metabolite binding; score 276
41. Cyclohexylamine: listed by MetaLinksDB; metabolite binding; score 307
42. D-Mannose: listed by MetaLinksDB; metabolite binding; score 322
43. Desipramine: listed by MetaLinksDB; metabolite binding; score 359
44. Dopamine: listed by MetaLinksDB; metabolite binding; score 934
45. GAL (Galanin peptides): listed by NicheNet v1; predicted
46. Glycine: listed by MetaLinksDB; metabolite binding; score 283
47. HEBP1 (Heme-binding protein 1): listed by NicheNet v1; predicted
48. Hist (made or released through HDC): listed by CellChatDB v2; Histamine signalling; non-protein signaling; PMID 35378699, 10444208
49. Histamine (made or released through HDC): listed by CellPhoneDB v5; Signaling by Histamine; ligand-receptor
50. INSL5 (Insulin-like peptide INSL5): listed by NicheNet v1; predicted
51. KNG1 (Kininogen-1): listed by NicheNet v1; predicted
52. MG(0:0/20:4(5Z,8Z,11Z,14Z)/0:0): listed by MetaLinksDB; metabolite binding; score 910
53. Maprotiline: listed by MetaLinksDB; metabolite binding; score 388
54. NMS (Neuromedin-S): listed by NicheNet v1; predicted
55. NMU (Neuromedin-U): listed by NicheNet v1; predicted
56. NPB (Neuropeptide B): listed by NicheNet v1; predicted
57. NPW (Neuropeptide W): listed by NicheNet v1; predicted
58. NPY (Pro-neuropeptide Y): listed by NicheNet v1; predicted
59. Norepinephrine: listed by MetaLinksDB; metabolite binding; score 951
60. Nortriptyline: listed by MetaLinksDB; metabolite binding; score 286
61. Oxymetazoline: listed by MetaLinksDB; metabolite binding; score 270
62. PA(16:0/16:0): listed by MetaLinksDB; metabolite binding; score 322
63. PDYN (Proenkephalin-B): listed by NicheNet v1; predicted
64. PE(16:0/16:0): listed by MetaLinksDB; metabolite binding; score 322
65. PENK (Proenkephalin-A): listed by NicheNet v1; predicted
66. PF4 (Platelet factor 4): listed by NicheNet v1; predicted
67. PMCH (Pro-MCH): listed by NicheNet v1; predicted
68. PNOC (Prepronociceptin): listed by NicheNet v1; predicted
69. POMC (Pro-opiomelanocortin): listed by NicheNet v1; predicted
70. PPBP (Platelet basic protein): listed by NicheNet v1; predicted
71. PPY (Pancreatic polypeptide prohormone): listed by NicheNet v1; predicted
72. PYY (Peptide YY): listed by NicheNet v1; predicted
73. Palmitic acid: listed by MetaLinksDB; metabolite binding; score 467; metabolite activation
74. Polyoxyethylene 40 monostearate: listed by MetaLinksDB; metabolite binding; score 287
75. Prazosin: listed by MetaLinksDB; metabolite binding; score 366
76. Prostaglandin E1: listed by MetaLinksDB; metabolite binding; score 271
77. Prostaglandin E2: listed by MetaLinksDB; metabolite binding; score 928
78. RLN3 (Relaxin-3): listed by NicheNet v1; predicted
79. Retinal: listed by MetaLinksDB; metabolite binding; score 322
80. SAA1 (Serum amyloid A-1 protein): listed by NicheNet v1; predicted
81. SST (Somatostatin): listed by NicheNet v1; predicted
82. Serotonin: listed by MetaLinksDB; metabolite binding; score 928
83. Tamsulosin: listed by MetaLinksDB; metabolite binding; score 325
84. Thioproperazine: listed by MetaLinksDB; metabolite binding; score 275
85. Thymidine: listed by MetaLinksDB; metabolite binding; score 205
86. Trazodone: listed by MetaLinksDB; metabolite binding; score 209
87. Trehalose: listed by MetaLinksDB; metabolite binding; score 322
88. Valsartan: listed by MetaLinksDB; metabolite binding; score 417; metabolite activation
89. beta-Ionone: listed by MetaLinksDB; metabolite binding; score 322